RTG1 (SGD:S000005428)
GO-CAM causal activity model. Organism: Saccharomyces cerevisiae S288C.

Annotated activities:
- RTG1 has DNA-binding transcription factor activity, RNA polymerase II-specific [PMID 7493987]
- RTG1 acts in mitochondria-nucleus signaling pathway [PMID 7493987]
- RTG1 acts in cellular response to oleic acid [PMID 12393187]
- RTG1 acts in positive regulation of transcription by RNA polymerase II [PMID 8422683]
Other statements:
- RTG1 (located in cytoplasm) [PMID 10848632]
- RTG1 (located in nucleus) [PMID 10848632]